MNXR160555: reaction in the MetaNetX namespace

Reaction: 1-hexadecanoyl-sn-glycerol 3-phosphate (MNXM1093158) + CoA (MNXM727276) = Palmitoyl-CoA (MNXM1093693) + Sn-glycerol-3-phosphate (MNXM1094126)
Not balanced or not checked.
Compounds:
- 1-hexadecanoyl-sn-glycerol 3-phosphate (MNXM1093158; biggM:hex1decg3p)
- CoA (MNXM727276; chebi:57287), C21H32N7O16P3S, charge -4, SMILES CC(C)(COP(=O)([O-])OP(=O)([O-])OC[C@H]1O[C@@H](N2C=NC3=C2N=CN=C3N)[C@H](O)[C@@H]1OP(=O)([O-])[O-])[C@@H](O)C(=O)NCCC(=O)NCCS
- Palmitoyl-CoA (MNXM1093693; biggM:palmcoa)
- Sn-glycerol-3-phosphate (MNXM1094126; biggM:sng3p)

The same reaction in each source database:
- BiGG PGHD: Coenzyme A + 4 H+ + 1-hexadecanoyl-sn-glycerol 3-phosphate = Palmitoyl-CoA + Sn-glycerol-3-phosphate
